A drug

Properties
- Formula: C24H34O4
- Exact mass: 386.2457
- Mol weight: 386.52

Efficacy
- Estrus suppressant (veterinary)

Targets
- NR3C3 (PGR)
- NR3C1 (GR)

Pathways of the targets
- Neuroactive ligand-receptor interaction (hsa04080)

Interactions
- Drug interaction

Class
- Hormonal agent
- DG02004  Progesterone
- DG01666  Progesterone receptor agonist

Name of this drug: Proligestone (INN)
KEGG drug D08429
Also called: Covinan [veterinary] (TN); Delvosteron [veterinary] (TN)

Classification
- Drug groups > Hormonal agent > DG02004  Progesterone
- Drug groups > Hormonal agent > DG01666  Progesterone receptor agonist
- Target-based classification of drugs > Nuclear receptors > Estrogen like receptors > 3-Ketosteroid receptor > NR3C1 (GR)
- Target-based classification of drugs > Nuclear receptors > Estrogen like receptors > 3-Ketosteroid receptor > NR3C3 (PGR)

Comment
- Progestin

Cross-references
- CAS: 23873-85-0
- PubChem: 96025115
- LigandBox: D08429
- NIKKAJI: J15.818F
